Reaction: acetyl-CoA:malonate CoA-transferase
KEGG reaction R00743

Equation:
Acetyl-CoA + Malonate <=> Acetate + Malonyl-CoA

Compounds:
- Acetyl-CoA (C00024, C23H38N7O17P3S)
- Acetate (C00033, C2H4O2)
- Malonyl-CoA (C00083, C24H38N7O19P3S)
- Malonate (C00383, C3H4O4)

Substrate-product pairs:
- Acetyl-CoA / Acetate (RC00012)
- Malonyl-CoA / Malonate (RC00014)
- Acetyl-CoA / Malonyl-CoA (RC02751)

Pathways:
- beta-Alanine metabolism (map00410)

Enzymes:
- malonate CoA-transferase (EC 2.8.3.3)

Cross-references:
- RHEA: 18820
